Pathway: pyridoxal 5'-phosphate salvage
Organism: Actinobacillus pleuropneumoniae serotype 7 (strain AP76)

Class: Cofactor metabolism

Sub-pathway: pyridoxal 5'-phosphate from pyridoxal
Step 1 of 1: Pyridoxal kinase PdxY, gene pdxY (APP7_1545), UniProt B3H2H2, EC 2.7.1.35
  pyridoxal + ATP = pyridoxal 5'-phosphate + ADP + H(+) [RHEA:10224]
  Cofactors: Mg(2+)
  Function: Pyridoxal kinase involved in the salvage pathway of pyridoxal 5'-phosphate (PLP). Catalyzes the phosphorylation of pyridoxal to PLP.
  Evidence for the pathway: by sequence model

Sub-pathway: pyridoxal 5'-phosphate from pyridoxamine 5'-phosphate
Step 1 of 1: Pyridoxine/pyridoxamine 5'-phosphate oxidase, gene pdxH (APP7_2096), UniProt B3GZF5, EC 1.4.3.5
  pyridoxamine 5'-phosphate + O2 + H2O = pyridoxal 5'-phosphate + H2O2 + NH4(+) [RHEA:15817]
  pyridoxine 5'-phosphate + O2 = pyridoxal 5'-phosphate + H2O2 [RHEA:15149]
  Cofactors: FMN
  Evidence for the pathway: by sequence model

Sub-pathway: pyridoxal 5'-phosphate from pyridoxine 5'-phosphate
Step 1 of 1: Pyridoxine/pyridoxamine 5'-phosphate oxidase, gene pdxH (APP7_2096), UniProt B3GZF5, EC 1.4.3.5
  pyridoxamine 5'-phosphate + O2 + H2O = pyridoxal 5'-phosphate + H2O2 + NH4(+) [RHEA:15817]
  pyridoxine 5'-phosphate + O2 = pyridoxal 5'-phosphate + H2O2 [RHEA:15149]
  Cofactors: FMN
  Function: Catalyzes the oxidation of either pyridoxine 5'-phosphate (PNP) or pyridoxamine 5'-phosphate (PMP) into pyridoxal 5'-phosphate (PLP).
  Evidence for the pathway: by sequence model
